Tyrosine metabolism in Synechocystis sp. PCC 6803
Subsystem of iSynCJ816, a genome-scale metabolic model of Synechocystis sp. PCC 6803. It holds 2 reactions and 2 genes.
The model file names no subsystems; reactions are grouped by the subsystem or pathway that their identifiers have in BiGG, VMH, KEGG or MetaCyc, so a group may be only a fragment of its pathway.

1. 4 Hydroxyphenylpyruvateoxygen oxidoreductase (34HPPOR), EC 1.13.11.27
   3-(4-Hydroxyphenyl)pyruvate + O2 -> CO2 + Homogentisate C8H7O4  (cytosol)
   Genes: hppD

2. 3,4-Dihydroxyphenylethyleneglycol NAD+ oxidoreductase (34DHOXPEGOX), EC 1.1.1.1
   3,4-Dihydroxymandelaldehyde + H+ + NADH <-> 3,4-Dihydroxyphenylethyleneglycol + NAD+  (cytosol)
   Genes: SGL_RS04900

Genes: hppD, SGL_RS04900